Kinetic measurements of one enzymatic reaction
Bacillus subtilis: N-acetylglucosaminyldiphosphoundecaprenol N-acetyl-beta-D-mannosaminyltransferase (EC 2.4.1.187), tagA (P27620). Source: Acceptor substrate selectivity and kinetic mechanism of Bacillus subtilis TagA (PMID 16953575).
  forward direction; rate law Michaelis-Menten; recombinant; pH 7.8, 22 °C; concentration(UDP-N-acetyl-D-mannosamine) 0.0006 M, concentration(N-Acetyl-D-glucosaminyldiphospho-(6Z)-2,6-dimethyl-2,6-nonadiene) 0 to 0.0006 M, concentration(unknown compound) 6.6e-08 M, Vmax 5.667e-08 ± 5e-09 M s^-1, kcat/Km(N-Acetyl-D-glucosaminyldiphospho-(6Z)-2,6-dimethyl-2,6-nonadiene) 3333 M^-1 s^-1, kcat 0.8667 s^-1, Km(N-Acetyl-D-glucosaminyldiphospho-(6Z)-2,6-dimethyl-2,6-nonadiene) 0.000258 ± 4.9e-05 M

Reaction: UDP-N-acetyl-D-mannosamine + N-Acetyl-D-glucosaminyldiphospho-(6Z)-2,6-dimethyl-2,6-nonadiene <-> UDP + N-Acetyl-beta-D-mannosaminyl-1,4-N-acetyl-D-glucosaminyldiphospho-(6Z)-2,6-dimethyl-2,6-nonadiene (SABIO-RK)